Organism: Mus musculus
Source: PhosphoSitePlus kinase-substrate dataset
Notation: residue and position, then seven residues on each side, with modifiable residues in lower case

Substrates (1):
- Bsn (bassoon): S2860 KTLQRsLsDPKPLsP (in vitro, rat kinase)

Kinase: Rps6ka2 (ribosomal protein S6 kinase A2)
